salicylamide
Rattus norvegicus, Comparative Toxicogenomics Database, MeSH C031060

Interactions in context:
- Mefenamic Acid inhibits the reaction [SULT1A1 protein results in increased sulfation of salicylamide] (PMID 11181495)
